Text mining of the figure suggests these Homo sapiens genes: MAK, INA, NAMA, LAT, LAP, CS, STAM, TCPT, FRK, DAO, MT-CO2, BAD, ADO, MEN1, ADK, TRAF2, TRA, LTA

Caption: Each cell represents the log2 ratio gene expression data of the RVO group normalized to the control group. The coloration indicates upregulated (Red) and downregulated (Green) genes. Pathway maps of (A) HIF-1α, (B) VEGF, (C) TNFα, and (D) JAK-STAT signaling pathways. The analysis was performed using the R pathview package.
Paper: Gene expression profile analysis of the rabbit retinal vein occlusion model. Takuma Neo, et al. PLoS One. 2020;15(7):e0236928. PMC7394371, F3
Pathway figure: Gene expression profile analysis of the rabbit retinal vein occlusion model
